# TCP11
Organism: Homo sapiens
Source: UniProt family, family

Members (5):
- TCP11, TCP11L1, TCP11L2, TCP11X1, TCP11X2